keto-meroacid-3-AMP (cpd16958) in ModelSEED biochemistry

formula C67H121N5O9P, charge -1, mass 1170.0

Formed in:
- AMP + 2 H+ + keto-meroacid-3-ACP <=> ACP + keto-meroacid-3-AMP (rxn13467)
Consumed in:
- H2O + carboxy hexacosanoyl-CoA + keto-meroacid-3-AMP <=> CoA + CO2 + AMP + keto-meroacid-3-mycolate (rxn13508)